Pathway figure: Novel pathway finding for plant biochemical pathways
Paper: An efficient algorithm for de novo predictions of biochemical pathways between chemical compounds. Masaomi Nakamura, et al. BMC Bioinformatics. 2012;13(Suppl 17):S8-S8. PMC3521390, F5

Caption: Novel pathway finding for plant biochemical pathways. "Gentiodelphin" is a plant-derived secondary metabolite associated with blue dye, and is known to be synthesized from "Delphinidin". The biochemical pathway was predicted with a start node of Delphinidin and a goal node of Gentiodelphin. The LP heuristic predicted the two shortest path solutions shown in this figure. The arrow indicates the reaction rule for routing information, accompanied by the KEGG reaction number. Both predicted pathways consist of four enzyme reactions. The first path (blue) is a metabolic pathway present in the KEGG pathway database. On the other hand, the second path (orange) is new and not registered in the KEGG database, and there is a possibility of a new route where the operator "R6798" is applied at the end.
